peptidoglycan cross-bridge biosynthesis I (S. aureus)

Organisms with evidence: Staphylococcus aureus
Source: MetaCyc
The source copy stores no step order; order and directions below are inferred from shared metabolites.

Identifier: PWY-6459
Pathway class: Peptidoglycan Cross-Bridge Biosynthesis
Part of: peptidoglycan biosynthesis II (staphylococci)
Expected taxonomic range: Staphylococcus

Steps:
1. ditrans,octacis-undecaprenyldiphospho-N-acetyl-(N-acetylglucosaminyl)muramoyl-L-alanyl-γ-D-isoglutaminyl-L-lysyl-D-alanyl-D-alanine + a glycyl-[tRNAGly] => ditrans,octacis-undecaprenyldiphospho-N-acetyl-(N-acetylglucosaminyl)muramoyl-L-alanyl-γ-D-isoglutaminyl-L-lysyl-(N6-glycyl)-D-alanyl-D-alanine + a tRNAGly + H+ (EC 2.3.2.16; RXN-11295)
   enzyme: N-acetylmuramoyl-L-alanyl-D-glutamyl-L-lysyl-D-alanyl-D-alanine-diphosphoundecaprenyl-N-acetylglucosamine:glycine transferase [Staphylococcus aureus], encoded by femX (SAV2262)
2. ditrans,octacis-undecaprenyldiphospho-N-acetyl-(N-acetylglucosaminyl)muramoyl-L-alanyl-γ-D-isoglutaminyl-L-lysyl-(N6-glycyl)-D-alanyl-D-alanine + 2 glycyl-[tRNAGly] => ditrans,octacis-undecaprenyldiphospho-N-acetyl-(N-acetylglucosaminyl)muramoyl-L-alanyl-γ-D-isoglutaminyl-L-lysyl-(glycyl)3-D-alanyl-D-alanine + 2 tRNAGly + 2 H+ (EC 2.3.2.17; RXN-11296)
   enzyme: N-acetylmuramoyl-L-alanyl-D-glutamyl-L-lysyl-(glycine)-D-alanyl-D-alanine-diphosphoundecaprenyl-N-acetylglucosamine:glycine transferase [Staphylococcus aureus], encoded by femA (P0A0A5)
3. ditrans,octacis-undecaprenyldiphospho-N-acetyl-(N-acetylglucosaminyl)muramoyl-L-alanyl-γ-D-isoglutaminyl-L-lysyl-(glycyl)3-D-alanyl-D-alanine + 2 glycyl-[tRNAGly] => ditrans,octacis-undecaprenyldiphospho-N-acetyl-(N-acetylglucosaminyl)muramoyl-L-alanyl-γ-D-isoglutaminyl-L-lysyl-(glycyl)5-D-alanyl-D-alanine + 2 tRNAGly + 2 H+ (EC 2.3.2.18; RXN-11297)
   enzyme: N-acetylmuramoyl-L-alanyl-D-glutamyl-L-lysyl-(glycine)3-D-alanyl-D-alanine-diphosphoundecaprenyl-N-acetylglucosamine:glycine transferase [Staphylococcus aureus], encoded by femB (P0A0A8)

Genes (3): femX, femA, femB
